Curated chemical-gene interactions, Comparative Toxicogenomics Database
Organism: Mus musculus

Interactions in context:
- the compound analog inhibits the reaction [[lipopolysaccharide, E. coli O26-B6 results in increased activity of NOS2 protein] which results in increased secretion of Nitrites] (PMID 31202640)
- the compound inhibits the reaction [[lipopolysaccharide, E. coli O26-B6 results in increased activity of NOS2 protein] which results in increased secretion of Nitrites] (PMID 31202640)
- ST8SIA1 protein results in increased abundance of the compound (PMID 11574545)
- rimabotulinumtoxinB binds to [the compound co-treated with SYT2 protein modified form] (PMID 27032463)

Effects on cell and tissue processes:
- the compound inhibits the reaction [Kainic Acid results in increased membrane lipid catabolic process], in Cerebral Cortex, Mitochondria (PMID 12573517)

Compound: trisialoganglioside GT1 (MeSH C016481)
